Organism: Homo sapiens
Source: DisGeNet, disease

Members (33):
ALK, AMOT, CCND1, CDK4, CDKN2A, CYP2C9, DAPK1, DLL1, DTX2, EML4, FJX1, HES5, HRAS, IL2, IQGAP1, IQGAP2, ITGB2, MGMT, NRARP, PCNA, PON1, PTCH1, RELA, S100B, SIRT1, SMO, SOD2, SOX2, SPP1, TGFBR2, TGM2, VEGFA, YAP1

Category: Recurrent Brain Neoplasm